# squalene---hopanol cyclase
EC 4.2.1.129
Class: Lyases > Carbon-oxygen lyases > Hydro-lyases
Systematic name: hopan-22-ol hydro-lyase
Also called: squalene---hopene cyclase (ambiguous)

Reaction:
- hopan-22-ol = squalene + H2O

Reactions in KEGG:
- Squalene + H2O <=> Diplopterol (R07323)

Substrates:
- hopan-22-ol

Products:
- squalene; H2O

Pathways:
- Sesquiterpenoid and triterpenoid biosynthesis (map00909)
- Biosynthesis of secondary metabolites (map01110)

Comment:
- The enzyme produces the cyclization products hopene (cf. EC 5.4.99.17) and hopanol from squalene at a constant ratio of 5:1.

Orthologs:
- squalene-hopene/tetraprenyl-beta-curcumene cyclase (shc, K06045)

History:
- EC 4.2.1.129 created 2011

References:
- Hoshino T et al. Squalene-hopene cyclase: final deprotonation reaction, conformational analysis for the cyclization of (3R,S)-2,3-oxidosqualene and further evidence for the requirement of an isopropylidene moiety both for initiation of the polycyclization cascade and for the formation of the 5-membered E-ring. Org Biomol Chem 2:1456-70 (2004) PMID:15136801
- Sato T et al. Site-directed mutagenesis experiments on the putative deprotonation site of squalene-hopene cyclase from Alicyclobacillus acidocaldarius. Biosci Biotechnol Biochem 68:728-38 (2004) PMID:15056909
